MNXR206475: reaction in the MetaNetX namespace

Reaction: D-glucuronate + pravastatin = pravastatin glucuronide + H2O
Not balanced or not checked.
Compounds:
- D-glucuronate (MNXM1105765; chebi:58720), C6H9O7, charge -1, SMILES O=C([O-])[C@H]1OC(O)[C@H](O)[C@@H](O)[C@@H]1O
- pravastatin (MNXM680760; chebi:63660), C23H35O7, charge -1, SMILES CC[C@H](C)C(=O)O[C@H]1C[C@H](O)C=C2C=C[C@H](C)[C@H](CC[C@@H](O)C[C@@H](O)CC(=O)[O-])[C@H]21
- pravastatin glucuronide (MNXM1583025; vmhM:pvsgluc), C29H42NaO13, charge -1, SMILES CCC(C)C(=O)OC1CC(OC2OC(C(=O)[O-])C(O)C(O)C2O)C=C2C=CC(C)C(CCC(O)CC(O)CC(=O)[O-])C21.[Na+]
- H2O (WATER; mnx:WATER), H2O, charge 0, SMILES [H]O[H]

The same reaction in each source database:
- VMH PVSGLUC_GLCAASE: Water + pravastatin glucuronide => D-glucuronate + pravastatin
- VMH PVSGLUC_GLCAASEe: Water + pravastatin glucuronide => D-glucuronate + pravastatin
- VMH PVSGLUC_GLCAASEepp: Water + pravastatin glucuronide => D-glucuronate + pravastatin
